Viridiplantae: enzymatic reactions outside pathways, EC 5.2

Source: PlantCyc

Reactions:
- 7,9,9'-cis-neurosporene => 9'-cis-neurosporene (EC 5.2.1; RXN-11400)
   enzyme: proneurosporene isomerase [Solanum lycopersicum], encoded by CRTISO; evidence: PMID 15557094, 11884678. Note: The fruits of the tomato mutant tangerine are orange and accumulate prolycopene instead of all-trans-lycopene, which is normally synthesized in wild type fruits. This mutation therefore indicated the involvement of the gene (CRTISO) in carotenoid isomerization from their cis to their trans form. The ripe fruits of the tangerine mutant contains a mixture of cis-carotenes: 30-50% of prolycopene, approximately 2% of |CPD-7519|, 6% to 11% of 7,9,9'-cis-neurosporene, 20% to 30% of |CPD-7526|, some 9,15,9'-tri-cis-ζ-carotene, and approximately 8% to 10% 9-cis-phytofluene. Escherichia coli strain expressing the recombinant tomato CRTISO gene showed substantial cis-to-trans carotene isomerization with a decrease in prolycopene content, concomittent with di-cis- and trans-lycopene content. In addition, direct incubation of 7,9,9'-cis-neurosporene with the enzymatic extract from Escherichia coli indicated that this compound can serve as a direct substrate for CRTISO, and leading, most probably, to the production of 9'-cis-neurosporene, though the exact chemical structure of this compound was not conserved. The activity of the recombinant protein was increased by addition of NADH, NADPH or succinate. This result and the study of various inhibitors led to the suggestion that the presence of a reduced component of the electron transfer chain is required for the isomerization activity of CRTISO.
- 7',9'-cis-lycopene <=> all-trans-lycopene (EC 5.2.1; RXN-11402)
   enzyme: 7',9'-cis-lycopene isomerase [Solanum lycopersicum], encoded by CRTISO; evidence: PMID 15557094, 11884678. Note: The fruits of the tomato mutant tangerine are orange and accumulate prolycopene instead of all-trans-lycopene, which is normally synthesized in wild type fruits. This mutation therefore indicated the involvement of the gene (CRTISO) in carotenoid isomerization from their cis to their trans form. The ripe fruits of the tangerine mutant contains a mixture of cis-carotenes: 30-50% of prolycopene, approximately 2% of |CPD-7519|, 6% to 11% of 7,9,9'-cis-neurosporene, 20% to 30% of |CPD-7526|, some 9,15,9'-tri-cis-ζ-carotene, and approximately 8% to 10% 9-cis-phytofluene. Escherichia coli strain expressing the recombinant tomato CRTISO gene showed substantial cis-to-trans carotene isomerization with a decrease in prolycopene content, concomittent with di-cis- and trans-lycopene content. In addition, direct incubation of 7,9,9'-cis-neurosporene with the enzymatic extract from Escherichia coli indicated that this compound can serve as a direct substrate for CRTISO, and leading, most probably, to the production of 9'-cis-neurosporene, though the exact chemical structure of this compound was not conserved. The activity of the recombinant protein was increased by addition of NADH, NADPH or succinate. This result and the study of various inhibitors led to the suggestion that the presence of a reduced component of the electron transfer chain is required for the isomerization activity of CRTISO.
